TAH11 (SGD:S000003807)
GO-CAM causal activity model. Organism: Saccharomyces cerevisiae S288C.

Annotated activities:
- TAH11 has DNA replication origin binding [direct assay: PMID 16824194]
- TAH11 acts in pre-replicative complex assembly involved in nuclear cell cycle DNA replication [direct assay: PMID 16824194]
- TAH11 acts in double-strand break repair via break-induced replication [mutant phenotype: PMID 20516198]
- TAH11 acts in regulation of DNA-templated DNA replication initiation [direct assay: PMID 11967159]
Other statements:
- TAH11 (located in cytoplasm) [direct assay: PMID 11836525]
- TAH11 (located in nucleus) [direct assay: PMID 11836525]
- TAH11 (part of nuclear pre-replicative complex) [mutant phenotype: PMID 11967159]